Organism: Homo sapiens
Source: PhosphoSitePlus regulatory sites

Modified sites with a known effect (1):
- S434 phosphorylation: YKLMKSDsYPRFIRS | domain RGS | function: molecular association, regulation | protein binding: 14-3-3 beta (disrupted) | PMID 12077120

Protein: RGS7 (regulator of G protein signaling 7)
Protein type: GAP; GAP, RGS
UniProt: P49802
